Possible Homo sapiens genes, matched automatically to the figure's text: SLC6A3, SLC40A1, CLK1, CDK11B, COQ7, COLEC11

Caption: Briefly, METH exposure increases Clk1 expression, which subsequently decreases the iron exporter (FPN1) expression, causing an increase in cytoplasm iron content, and also increases lysosomal DAT degradation, causing a reduction in membrane DAT expression. Increased iron content may also facilitate DAT internalization. Accordingly, genetic deletion or pharmacological inhibition of mitochondria Clk1 causes a reduction in cytoplasm iron content and an increase in membrane DAT expression. Increased membrane DAT facilitates DA reuptake from extracellular space and decreases DA response to METH, producing a reduction in METH reward. Similarly, a pharmacological agent that removes excess cytoplasm iron (such as an iron chelator or FPN1 activator) or inhibits DAT internalization would be also effective in attenuation of METH reward and dependence.
Paper: Mitochondrial Clk1-iron-DAT regulation pathway: a possible new therapeutic target for methamphetamine use disorder. Briana Hempel, et al. Acta Pharmacol Sin. 2022 Aug;43(8):1887-1888. PMC9343602, F1
Pathway figure: Schematic diagram showing how METH exposure alters cytoplasm iron content, membrane DAT expression, and METH reward
